Organism: Drosophila melanogaster

Components:
1. Lsm11 (UniProt A1Z802)
2. Lsm10 (UniProt A1Z8C4)
3. SmD3 (Small nuclear ribonucleoprotein Sm D3, UniProt O44437)
4. SmB (Small nuclear ribonucleoprotein-associated protein B, UniProt Q05856)
5. SmF (Small nuclear ribonucleoprotein F, UniProt Q24297)
6. SmE (Probable small nuclear ribonucleoprotein E, UniProt Q9VLV5)
7. SNRPG (Probable small nuclear ribonucleoprotein G, UniProt Q9VXE0)
8. RNA URS000007EB5E_7227

Comment: PSI-XML 2.5 interaction id 4225
Evidence: biological system reconstruction evidence based on inference from background scientific knowledge used in manual assertion (ECO:0005547)
References: PMID 19620235, PMID 16495235, PMID 24145821

Complex: U7 small nuclear ribonucleoprotein complex
Complex Portal accession: CPX-2559

Essential role in histone pre-mRNA splicing. The complex forms on binding to a conserved Sm site [consensus AU(4-6)G] found in single-stranded regions of U7 snRNA.U7 snRNA is produced in the nucleus by RNA polymerase II and exported to the cytoplasm, where the Sm proteins bind and promote the hypermethylation of the N7-monomethyl guanosine cap at their 5'-ends, to produce the 2,2,7-trimethyl guanosine cap structure.

Gene Ontology: U7 snRNP (GO:0005683); 7-methylguanosine cap hypermethylation (GO:0036261); nuclear histone mRNA catabolic process (GO:0071045)